Pathway figure: PTTH and insulin signaling pathways in lepidopteran ecdysone secretion
Paper: Insulin signaling pathways in lepidopteran ecdysone secretion. Wendy A. Smith, et al. Front Physiol. 2014;5:19. PMC3913887, Figure 9

Caption: PTTH and insulin signaling pathways in lepidopteran ecdysone secretion. PTTH: In both Bombyx and Manduca, PTTH has been shown to stimulate tyrosine kinase activity. We suggest that this leads to the phosphorylation of a postulated receptor substrate (modeled as Torso Receptor Substrate, TRS), capable of interacting with PLC (phospholipase C). PTTH is known to increase intracellular calcium, activate calcium-sensitive adenylyl cyclase (not shown), and to elevate cyclic AMP. TRS is postulated to recruit the adapter protein GRB2 and SOS, enhancing the activity of RAS and RAF, leading to known activation of MEK, ERK, and RSK. Cyclic AMP is also suggested to act via an effect on the MAPkinase pathway (dotted line). Insulin/Bombyxin: In both Bombyx and Manduca, insulin or bombyxin activate PI3K and Akt, which is presumed to increase the activity of TOR (target of rapamycin) through proteins not shown. TOR enhances translation by suppressing the translation inhibitor 4E-binding protein (4EBP), and activating p70 S6 kinase, which targets ribosomal protein S6. The primary difference seen between the prothoracic glands of Manduca and Bombyx is the ability of both insulin and PTTH to activate the insulin signaling pathway in Bombyx (PI3K, Akt, TOR, 4EBP) and by this pathway to stimulate ecdysone secretion (Gray curved arrow). By contrast, in Manduca, although PTTH stimulates the phosphorylation of 4EBP suggesting activation of PI3K (dotted line), the insulin signaling pathway is neither sufficient, nor required, for ecdysone synthesis. Instead, secretion is mediated by PTTH-stimulated activation of MAPkinases (Black curved arrow).
